MNXR184731: 3,9-dihydroxypterocarpan 6a-monooxygenase

Reaction: (6aS,11aS)-3,6a,9-trihydroxypterocarpan + Flavin + H2O = (6aR,11aR)-3,9-dihydroxypterocarpan + Reduced flavin + O2
Not balanced or not checked.
Compounds:
- (6aS,11aS)-3,6a,9-trihydroxypterocarpan (MNXM1299; chebi:15649), C15H12O5, charge 0, SMILES OC1=CC2=C(C=C1)[C@@H]1OC3=C(C=CC(O)=C3)[C@]1(O)CO2
- Flavin (MNXM729101; seedM:cpd11630), C12H9N4O2*, charge 0, SMILES [*]N1C2=CC(C)=C(C)C=C2N=C2C(=O)NC(=O)N=C21
- H2O (WATER; mnx:WATER), H2O, charge 0, SMILES [H]O[H]
- (6aR,11aR)-3,9-dihydroxypterocarpan (MNXM2751; chebi:15648), C15H12O4, charge 0, SMILES OC1=CC=C2C(=C1)O[C@H]1C3=CC=C(O)C=C3OC[C@@H]21
- Reduced flavin (MNXM728242; seedM:cpd21035), C12H11N4O2*, charge 0, SMILES [*]N1C2=CC(C)=C(C)C=C2NC2C(=O)NC(=O)N=C21
- O2 (MNXM735438; chebi:15379), O2, charge 0, SMILES O=O
EC numbers: 1.14.14.93 (3,9-dihydroxypterocarpan 6a-monooxygenase)

The same reaction in each source database:
- ModelSEED rxn42651: O2 + (6aR,11aR)-3,9-Dihydroxypterocarpan + Reduced flavin = H2O + H+ + (-)-Glycinol + Flavin
